Reaction: 1D-myo-inositol hexakisphosphate + H2O = 1D-myo-inositol 1,2,3,5,6-pentakisphosphate + phosphate
Mass and charge balanced.

The same reaction in each source database:
- KEGG: Phytic acid + H2O <=> Inositol 1,2,3,5,6-pentakisphosphate + Orthophosphate
- MetaCyc: phytate + H2O => D-myo-inositol (1,2,3,5,6) pentakisphosphate + phosphate
- Rhea: 1D-myo-inositol hexakisphosphate + H2O = 1D-myo-inositol 1,2,3,5,6-pentakisphosphate + phosphate
- ModelSEED: H2O + Phytate = Phosphate + 1D-myo-inositol (1,2,3,5,6) pentakisphosphate

Names: myo-inositol-hexakisphosphate 4-phosphohydrolase; RXN-10942.c; RXN-10942.r; rxn1237_p; 4-phytase; multiple inositol-polyphosphate phosphatase
EC numbers: 3.1.3.26 (4-phytase); 3.1.3.62 (multiple inositol-polyphosphate phosphatase)
Source identifiers: KEGG R03372, MetaCyc RXN-7241, Rhea 20960, ModelSEED rxn21242, ModelSEED rxn21243, ModelSEED rxn33653
MetaNetX MNXR145624
